laminaribiose degradation

Source: MetaCyc pathway diagram

Identifier: PWY-6778

Processes:
1. laminaribiose + phosphate => D-glucopyranose + α-D-glucopyranose 1-phosphate
   catalysed by: laminaribiose phosphorylase
